Candidate Homo sapiens genes, from OCR of the figure and alias matching: EGFR, HGF, EGF, PTEN, TSC2, TSC1, CASP9, BAD, MDM2, CCND1, EIF4E

Caption: Illustrates the molecular mechanisms and downstream signaling pathways influenced by epidermal growth factor receptor (EGFR) mutations in Non-Small Cell Lung Cancer (NSCLC) and the action of EGFR-targeting drugs. Activating EGFR mutations, such as exon 19 deletion or exon 21 L858R point mutation, lead to constitutive activation of EGFR and stimulation of downstream pathways including RAS/RAF/MEK/ERK and PI3K/AKT/mTOR, promoting cancer cell proliferation, survival, migration, and metastasis. (1) First-generation EGFR inhibitors like Gefitinib and Erlotinib block EGFR signaling at the receptor level. (2) Second-generation inhibitors Afatinib and Dacomitinib provide broader and irreversible EGFR inhibition. (3) Third-generation inhibitor Osimertinib effectively targets both activating EGFR mutations and the T790M resistance mutation, leading to decreased cell proliferation and increased apoptosis. These drugs modulate multiple intracellular processes including cell cycle progression, epithelial-to-mesenchymal transition (EMT), apoptosis regulation, and protein synthesis, contributing to the inhibition of tumor growth in EGFR-mutant NSCLC. Created in https://BioRender.com Abbreviations: AKT, protein kinase B; EGFR, epidermal growth factor receptor; EMT, epithelial-to-mesenchymal transition; ERK, extracellular signal-regulated kinase; MEK, mitogen-activated protein kinase; NSCLC, non-small cell lung cancer; PI3K, phosphoinositide 3-kinase; RAF, rapidly accelerated fibrosarcoma; RAS, rat sarcoma; mTOR, mechanistic target of rapamycin
Paper: Natural products as kinase inhibitors in lung cancer: molecular mechanisms, therapeutic potential, and clinical trials. Adil Farooq Wali, et al. Front Pharmacol. 2026 Feb 25;17(NA). PMC12975763, F2
Pathway figure: Illustrates the molecular mechanisms and downstream signaling pathways influenced by epidermal growth factor receptor (EGFR) mutations in Non-Small Cell Lung Cancer (NSCLC) and the action of EGFR-targeting drugs
